microbisporicin A2 biosynthetic gene cluster from Microbispora corallina (MIBiG BGC0000529)

Organism: Microbispora corallina (NCBI taxon 83302)
Biosynthetic class: ribosomal, RiPP (RiPP type Lanthipeptide)
Locus: HM536998.1, positions 1656-23062. Evidence linking the locus to the compound: Knock-out studies; Heterologous expression
Annotation: completeness complete, quality questionable.

Compounds
- microbisporicin A2: also called microbisporicin, NAI-107 A2; C94H127ClN26O26S5, 2230.7707 Da; SMILES O=C(N[C@H](C(NC(C(N[C@H](C(N[C@H](C(N[C@H]([C@H](C)SC[C@@H](C(N[C@H]([C@H](O)C)C(N[C@@H](C(N1[C@H]2[C@@H](O)CC1)=O)CSC[C@H](NC([C@H](CC(N)=O)NC([C@H](NC(CNC(CNC(CNC2=O)=O)=O)=O)CSC[C@@H](C(N/C=C\SC3)=O)NC4=O)=O)=O)C(N[C@@H]3C(N[C@@H]4CC5=CC=CC=C5)=O)=O)=O)=O)NC6=O)C(N7[C@H](C(NC6)=O)CCC7)=O)=O)CSC8)=O)CC(C)C)=O)=C)=O)CC9=CNC%10=C9C=C(Cl)C=C%10)[C@@H]8NC(/C(NC([C@H](C(C)C)N)=O)=C/C)=O; bioactivity: antibacterial

Genes, in cluster order
- mibJ (ADK32546.1; 212 aa, + strand): MibJ, hypothetical membrane protein
- mibY (ADK32547.1; 258 aa, + strand): putative ABC permease
- mibZ (ADK32548.1; 300 aa, + strand): putative ABC transporter ATP-binding protein. predicted role: transport
- mibO (ADK32549.1; 414 aa, + strand): cytochrome P450. predicted role: biosynthetic, additional; domains p450
- mibQ (ADK32550.1; 129 aa, + strand): putative lipoprotein signal peptide-containing protein
- mibR (ADK32551.1; 260 aa, + strand): putative DNA-binding protein, transcriptional activator
- mibW (ADK32552.1; 255 aa, - strand): putative anti-sigma factor
- mibX (ADK32553.1; 220 aa, - strand): RNA polymerase, sigma-24 subunit, ECF subfamily. predicted role: regulatory
- mibA (ADK32554.1; 57 aa, + strand): microbisporicin structural preproprotein. predicted role: biosynthetic, additional; domains TIGR03731
- mibB (ADK32555.1; 1115 aa, + strand): lantibiotic dehydratase. predicted role: biosynthetic; domains Lant_dehydr_N, Lanthipeptide_LanB_RRE, Lant_dehydr_C
- mibC (ADK32556.1; 485 aa, + strand): lantibiotic cyclase. predicted role: biosynthetic; domains LANC_like
- mibD (ADK32557.1; 227 aa, + strand): flavoprotein decarboxylase. predicted role: biosynthetic, additional; domains Flavoprotein
- mibT (ADK32558.1; 316 aa, + strand): ABC transporter ATP-binding domain. predicted role: transport
- mibU (ADK32559.1; 290 aa, + strand): ABC-type multidrug transport system permease component. predicted role: transport
- mibV (ADK32560.1; 334 aa, + strand): hypothetical protein
- mibE (ADK32561.1; 249 aa, + strand): putative lantibiotic ABC transporter permease protein
- mibF (ADK32562.1; 236 aa, + strand): putative lantibiotic ABC transporter ATP-binding protein. predicted role: transport
- mibH (ADK32563.1; 568 aa, + strand): tryptophan-5-halogenase. predicted role: biosynthetic, additional; domains Trp_halogenase, DAO
- mibS (ADK32564.1; 178 aa, + strand): flavin reductase. predicted role: biosynthetic, additional
- mibN (ADK32565.1; 434 aa, + strand): integral membrane ion antiporter. predicted role: transport

References: PMID 20628010, PMID 24459268, PMID 24422756, PMID 21478362, PMID 24627484